# Infliximab (Remicade)
Type: antibody
Organism: Homo sapiens
Identifier: DB00065

Targets:
1. Infliximab (Remicade) (antibody) down-regulates the activity of TNF by binding. PMID 26092578